Cytochrome b (UniProt Q3S222, BMDBP01520)

Organism: Bos taurus
Type: enzyme
General function: Energy production and conversion
Specific function: Component of the ubiquinol-cytochrome c reductase complex (complex III or cytochrome b-c1 complex) that is part of the mitochondrial respiratory chain. The b-c1 complex mediates electron transfer from ubiquinol to cytochrome c. Contributes to the generation of a proton gradient across the mitochondrial membrane that is then used for ATP synthesis.

Associated metabolites
Heme